Reaction: (11Z,14Z,17Z)-eicosatrienoate [side 1] + H(+) [side 2] + ADP [side 2] + phosphate [side 2] = (11Z,14Z,17Z)-eicosatrienoate [side 2] + ATP [side 2] + H2O [side 2]
Mass and charge balanced. Transport between compartments.
Compounds:
- (11Z,14Z,17Z)-eicosatrienoate (MNXM1108488; chebi:77223), C20H33O2, charge -1, SMILES CC/C=C\C/C=C\C/C=C\CCCCCCCCCC(=O)[O-]
- H(+) (MNXM1; mnx:PROTON), H, charge 1, SMILES [H+]
- ADP (MNXM40333; chebi:456216), C10H12N5O10P2, charge -3, SMILES NC1=NC=NC2=C1N=CN2[C@@H]1O[C@H](COP(=O)([O-])OP(=O)([O-])[O-])[C@@H](O)[C@H]1O
- phosphate (MNXM9; chebi:43474), HO4P, charge -2, SMILES [H]OP(=O)([O-])[O-]
- ATP (MNXM3; chebi:30616), C10H12N5O13P3, charge -4, SMILES NC1=NC=NC2=C1N=CN2[C@@H]1O[C@H](COP(=O)([O-])OP(=O)([O-])OP(=O)([O-])[O-])[C@@H](O)[C@H]1O
- H2O (WATER; mnx:WATER), H2O, charge 0, SMILES [H]O[H]

The same reaction in each source database:
- BiGG: ADP C10H12N5O10P2 [cytosol] + H+ [cytosol] + Phosphate [cytosol] + 11Z,14Z,17Z-Eicosatrienoic Acid [extracellular] = ATP C10H12N5O13P3 [cytosol] + H2O H2O [cytosol] + 11Z,14Z,17Z-Eicosatrienoic Acid [cytosol]
- VMH: Water [cytosol] + ATP [cytosol] + 11,14,17-Eicosatrienoic acid [cytosol] => h [cytosol] + ADP [cytosol] + hydrogenphosphate [cytosol] + 11,14,17-Eicosatrienoic acid [extracellular]

Names: HMR 0383

Source identifiers: BiGG HMR_0383, VMH HMR_0383
MetaNetX MNXR158333
